# TPP regulon

Organism: Magnetospirillum magnetotacticum MS-1
Source: RegPrecise 3
Regulator type: RNA regulatory element
Size: 2 genes in 2 operons
Method: comparative genomics reconstruction; positions are relative to the first gene's start codon

Regulated operons:
- thiO. Element: GACGTTCCAGGGAGA... at -201 (score 58.3). Genes: thiO (Magn03003992): Glycine oxidase ThiO (EC 1.4.3.19).
- thiC. Element: CATCTTTCCGAAGGG... at -169 (score 75.2). Genes: thiC (Magn03010971): Thiamin biosynthesis protein ThiC.

Biological process: Thiamine biosynthesis
Effector: Thiamine pyrophosphate
Regulator family: RF00059
Regulog: TPP - Rhodospirillales
